Organism: Chlorobaculum parvum (strain DSM 263 / NCIMB 8327) (Chlorobium vibrioforme subsp. thiosulfatophilum)

Sub-pathway: CTP from UDP
Step 2 of 2: CTP synthase, gene pyrG (Cpar_0097), UniProt B3QRL0, EC 6.3.4.2
  UTP + L-glutamine + ATP + H2O = CTP + L-glutamate + ADP + phosphate + 2 H(+) [RHEA:26426]
  L-glutamine + H2O = L-glutamate + NH4(+) [RHEA:15889]
  UTP + NH4(+) + ATP = CTP + ADP + phosphate + 2 H(+) [RHEA:16597]
  Regulation: Allosterically activated by GTP, when glutamine is the substrate; GTP has no effect on the reaction when ammonia is the substrate. The allosteric effector GTP functions by stabilizing the protein conformation that binds the tetrahedral intermediate(s) formed during glutamine hydrolysis. Inhibited by the product CTP, via allosteric rather than competitive inhibition.
  Evidence for the pathway: by sequence model

Pathway: CTP biosynthesis via de novo pathway (pyrimidine metabolism) in Chlorobaculum parvum (strain DSM 263 / NCIMB 8327) (Chlorobium vibrioforme subsp. thiosulfatophilum).
